Pathway figure: Illustrating expansion results with ambiguity networks
Paper: Elucidating regulatory mechanisms downstream of a signaling pathway using informative experiments. Ewa Szczurek, et al. Mol Syst Biol. 2009;5:287-287. PMC2724975, F6
Text mining of the figure suggests these Homo sapiens genes: SKA1, SELL, ME1

Caption: Illustrating expansion results with ambiguity networks. Ambiguity networks for regulatory modules obtained in expansion of the yeast model using the first five (A) and six (B) experiments on the list proposed by M-TOPOL (i.e., A and B differ only by one additional sixth experiment from the list). The ambiguity network provides a detailed insight into the ambiguous modules. Each white-filled node represents a regulatory program matching one of the identified modules. It is labeled with its regulator, and has a boundary color-coded according to its regulation function. Unambiguous modules are presented only by their unique matching regulatory program, without indicating their size. Ambiguous modules are presented as gray-filled nodes, labeled with their size and connected by edges to all their matching regulatory program nodes. Exemplary modules (highlighted with dashed squares) are shown together with their predicted profile (colored vector above the square). Dashed red: an ambiguous module controlled by seven regulatory programs containing a large set of genes in A is replaced in B by two smaller ambiguous modules controlled by four and three regulatory programs, respectively. The two modules differ in the gene response to the additional sixth experiment. Matrices showing expression profiles of the target genes (rows) across the experiments (columns) are plotted next to the modules. Dashed blue: A large ambiguous module whose genes did not respond in any of the first five experiments (the corresponding predicted profile is filled with black in A). Using the sixth experiment, the large module is replaced by two smaller ones in B. One module contains genes that were downregulated in the sixth experiment, whereas another contains genes that were upregulated (can be seen in green versus red entries in the predicted profiles of the modules). A large group of genes, whose expression has not changed in the sixth experiment, does not match any profile and therefore is not contained in any regulatory module.
